# Sdk1
Organism: Mus musculus
Protein name: Protein sidekick-1

Receptors in cell-cell communication lists:
- Il4ra: listed by NicheNet v1; predicted
- Robo2 (Roundabout homolog 2): listed by NicheNet v1; predicted